Reaction: NADP(+) + Decanoyl-ACP (n-C10:0ACP) = Trans-Dec-2-enoyl-[acyl-carrier protein] + NADPH
Not balanced or not checked.

The same reaction in each source database:
- BiGG: Decanoyl-ACP (n-C10:0ACP) + Nicotinamide adenine dinucleotide phosphate = H+ + Nicotinamide adenine dinucleotide phosphate - reduced + Trans-Dec-2-enoyl-[acyl-carrier protein]

Names: Enoyl-[acyl-carrier-protein] reductase (NADPH) (n-C10:0); fatty-acyl-CoA synthase system
EC numbers: 2.3.1.86 (fatty-acyl-CoA synthase system)
Source identifiers: BiGG EAR100y, BiGG EAR100y_1
MetaNetX MNXR97846
